Pathway figure: Sjögren’s syndrome physiopathology, considering the elevated cytokine expression activation of the kynurenine pathway (KP) and its implications in the pain and mood symptoms dissociated with the signs of SS disease
Paper: Neurological and Inflammatory Manifestations in Sjögren’s Syndrome: The Role of the Kynurenine Metabolic Pathway. Fabíola Reis de Oliveira, et al. Int J Mol Sci. 2018 Dec;19(12):3953. PMC6321004, F4
Possible Homo sapiens genes, matched automatically to the figure's text: IL1B, TNF, IDO1

Caption: Sjögren’s syndrome physiopathology, considering the elevated cytokine expression activation of the kynurenine pathway (KP) and its implications in the pain and mood symptoms dissociated with the signs of SS disease. The light thick gray arrows indicate the pathway to obtain L-tryptophan to produce serotonin and melatonin and the dark gray arrow indicate the catabolic pathway of the L-tryptophan and its relationship with inflammatory cytokines. The thin gray arrows indicate the clinical manifestation of different L-tryptopahn metabolite.
